Tebufenpyrad: biotransformation pathway (enviPath, EAWAG-SOIL)

The behaviour of tebufenpyrad after application to aerobic soil is characterised by extensive degradation. As a result of oxidative metabolism of both the benzene and the pyrazole rings of tebufenpyrad, the metabolites CL 810,719; CL 810,721; and CL 810,723 were formed, all of them charactised by the otherwise intact molecule structure. An additional metabolite CL 810,728 which was detected only in the pyrazole-labelled samples, resulted from cleavage of the amide bond. There were no corresponding metabolites found from the benzene moiety of the molecule after cleavage of the amide bond. This is considered an indication of a rapid rate of metabolism of the cleavage products from the benzene portion of tebufenpyrad. Only two metabolites were detected at levels above 5 % AR. These were CL 810,721 and CL 810,728. All other metabolites remained below 2.7 % AR. The final degradation products were CO2 (27 to 40 % AR after 1 year) via several transient metabolites which could not be identified due to low amounts formed, and bound residues (22 to 40 % AR after 1 year). After the conversion from aerobic to anaerobic incubation conditions, the degradation of tebufenpyrad was almost immediately stopped and the pattern of degradates remained identical to that under aerobic conditions. The amounts of volatiles, metabolites and non-extractable residues did not change significantly compared to the preceding aerobic period. Photolysis studies with tebufenpyrad on soil revealed CL 810,729 to be the major photo-degradation product accounting for up to 12 % AR. CL 810,721 and CL 810,728 were found in maximum amounts of 6.8 % and 5.1 % , respectively.